Organism: Hordeum vulgare (Barley)

Sub-pathway: pyruvate from L-alanine
Step 1 of 1: Alanine aminotransferase 2, UniProt P52894, EC 2.6.1.2
  L-alanine + 2-oxoglutarate = pyruvate + L-glutamate [RHEA:19453]
  Cofactors: pyridoxal 5'-phosphate

Pathway: L-alanine degradation via transaminase pathway (amino-acid degradation) in Hordeum vulgare (Barley).
